Reaction: a reduced two electron carrier (MNXM36) + 2-Oxo-carboxylates (MNXM481104) = (R)-2-Hydroxyacid (MNXM729444) + Acceptor (MNXM8975)
Not balanced or not checked.
Compounds:
- a reduced two electron carrier (MNXM36; metacycM:Donor-H2), H4*, charge 0, SMILES [H][*]([H])([H])[H]
- 2-Oxo-carboxylates (MNXM481104; seedM:cpd21904), C2O3*, charge -1, SMILES [*]C(=O)C(=O)[O-]
- (R)-2-Hydroxyacid (MNXM729444; seedM:cpd12118), C2H2O3*, charge -1, SMILES [*][C@@H](O)C(=O)[O-]
- Acceptor (MNXM8975; keggC:C00028)

The same reaction in each source database:
- ModelSEED: (R)-2-Hydroxyacid + Acceptor = 2-Oxo-carboxylates + Donor-H2

Names: 2-oxo-acid reductase
EC numbers: 1.1.99.30 (2-oxo-acid reductase)
Source identifiers: ModelSEED rxn43684
MetaNetX MNXR185305
